Uba2 (MGI:MGI:1858313)
GO-CAM causal activity model. Organism: Mus musculus.

Annotated activities:
- Uba2 has SUMO activating enzyme activity [direct assay: PMID 21554500]
- Uba2 has protein binding; input Ikzf3 [physical interaction: PMID 15767674]
- Uba2 has transcription factor binding; input Ikzf1 [physical interaction: PMID 15767674]